Enzyme: trihydroxystilbene synthase
EC 2.3.1.95
Class: Transferases > Acyltransferases > Transferring groups other than aminoacyl groups
Systematic name: malonyl-CoA:4-coumaroyl-CoA malonyltransferase (cyclizing)
Also called: resveratrol synthase; stilbene synthase (ambiguous)

[Reaction]
3 malonyl-CoA + 4-coumaroyl-CoA = 4 CoA + trans-resveratrol + 4 CO2

[Reactions in KEGG]
3 Malonyl-CoA + p-Coumaroyl-CoA <=> 4 CoA + Resveratrol + 4 CO2 (R01614)

[Substrates]
malonyl-CoA; 4-coumaroyl-CoA

[Products]
CoA; trans-resveratrol; CO2

[Pathways]
Stilbenoid, diarylheptanoid and gingerol biosynthesis (map00945)
Biosynthesis of secondary metabolites (map01110)

[Comment]
Not identical with EC 2.3.1.74 naringenin-chalcone synthase or EC 2.3.1.146 pinosylvin synthase.

[Orthologs]
stilbene synthase (ST, K13232)

[History]
EC 2.3.1.95 created 1989

[References]
Schoppner A and Kindl H. Purification and properties of a stilbene synthase from induced cell suspension cultures of peanut. J Biol Chem 259:6806-11 (1984) PMID:6427224
